# ERCC1-ERCC4-MSH2 complex

Organism: Homo sapiens

## Subunits
DNA excision repair protein ERCC-1 (ERCC1, UniProt P07992). Isoform 1: Non-catalytic component of a structure-specific DNA repair endonuclease responsible for the 5'-incision during DNA repair. Responsible, in conjunction with SLX4, for the first step in the repair of interstrand cross-links (ICL). Participates in the processing of anaphase bridge-generating DNA structures, which consist in incompletely processed DNA lesions arising during S or G2 phase, and can result in cytokinesis failure. Also required for homology-directed repair (HDR) of DNA double-strand breaks, in conjunction with SLX4.
DNA repair endonuclease XPF (ERCC4, UniProt Q92889), EC 3.1.-.-. Structure-specific DNA repair endonuclease responsible for the 5-prime incision during DNA repair. Involved in homologous recombination that assists in removing interstrand cross-link
DNA mismatch repair protein Msh2 (MSH2, UniProt P43246). Component of the post-replicative DNA mismatch repair system (MMR). Forms two different heterodimers: MutS alpha (MSH2-MSH6 heterodimer) and MutS beta (MSH2-MSH3 heterodimer) which binds to DNA mismatches thereby initiating DNA repair. When bound, heterodimers bend the DNA helix and shields approximately 20 base pairs. MutS alpha recognizes single base mismatches and dinucleotide insertion-deletion loops (IDL) in the DNA. MutS beta recognizes larger insertion-deletion loops up to 13 nucleotides long. After mismatch binding, MutS alpha or beta forms a ternary complex with the MutL alpha heterodimer, which is thought to be responsible for directing the downstream MMR events, including strand discrimination, excision, and resynthesis. ATP binding and hydrolysis play a pivotal role in mismatch repair functions. The ATPase activity associated with MutS alpha regulates binding similar to a molecular switch: mismatched DNA provokes ADP-->ATP exchange, resulting in a discernible conformational transition that converts MutS alpha into a sliding clamp capable of hydrolysis-independent diffusion along the DNA backbone. This transition is crucial for mismatch repair. MutS alpha may also play a role in DNA homologous recombination repair. In melanocytes may modulate both UV-B-induced cell cycle regulation and apoptosis.